Pathway: tropane alkaloid biosynthesis
Organism: Anisodus acutangulus

Class: Alkaloid biosynthesis

Member: 3-oxoglutarate synthase, gene OGAS, UniProt A0A5J6BTZ3, EC 2.3.1.333
  2 malonyl-CoA + H2O => 3-oxoglutarate + CO2 + 2 CoA [RHEA:85355] PMID:31492848, PMID:36008484
  Evidence for the pathway: experimental (PMID:31492848, PMID:36008484)
Member: Putrescine N-methyltransferase 1, gene PMT1, UniProt B4YSH2, EC 2.1.1.53
  putrescine + S-adenosyl-L-methionine => N-methylputrescine + S-adenosyl-L-homocysteine + H(+) [RHEA:15037]
  Evidence for the pathway: by similarity
Member: Putrescine N-methyltransferase 2, gene PMT2, UniProt B4YSH3, EC 2.1.1.53
  putrescine + S-adenosyl-L-methionine => N-methylputrescine + S-adenosyl-L-homocysteine + H(+) [RHEA:15037]
  Evidence for the pathway: by similarity
